Fatty Acids, Omega-3
Brachionus plicatilis, Comparative Toxicogenomics Database, MeSH D015525

Effects on cell and tissue processes:
- [bisphenol A affects fatty acid metabolic process] which results in increased abundance of Fatty Acids, Omega-3 (PMID 38880034)
